Organism: Escherichia coli K-12 MG1655
Source: EcoCyc 27.1

Reaction steps:
1. cis-aconitate + H2O <=> D-threo-isocitrate (EC 4.2.1.3)
   enzyme: D-threo-isocitrate hydro-lyase, encoded by acnB (b0118); cofactors: [4Fe-4S] iron-sulfur cluster; Km D-threo-isocitrate 51 µM, cis-aconitate 16 µM; evidence: experimental, PMID 10585860, 19116142, 8932712. Note: The enzyme shows weak negative cooperativity for isomerization of isocitrate, with a Hill coefficient of 0.727 [PMID 19116142].
   enzyme: D-threo-isocitrate hydro-lyase (cis-aconitate-forming), encoded by acnA (b1276); cofactors: [4Fe-4S] iron-sulfur cluster; Km D-threo-isocitrate 14 µM, cis-aconitate 58 µM; evidence: experimental, PMID 7588761, 10585860, 19116142. Note: The enzyme shows negative cooperativity for isomerization of isocitrate, with a Hill coefficient of 0.718 [PMID 19116142].
   follows step 6
2. D-threo-isocitrate <=> glyoxylate + succinate (EC 4.1.3.1)
   enzyme: isocitrate lyase, encoded by aceA (b4015); cofactors: Mg2+; inhibited by 3-nitropropanoate, 2-hydroxymalonate, Hg2+, 5,5'-dithio-bis-2-nitrobenzoate, 2-oxoglutarate, Ca2+, phosphoenolpyruvate (uncompetitive), iodoacetate, chloride, glycolate, itaconate (uncompetitive), 3-phospho-D-glycerate (competitive), oxalate (competitive), methylmalonate, allicin, cis-aconitate, succinate (uncompetitive), malonate (competitive), phosphoenolpyruvate (competitive), phosphoenolpyruvate; Km D-threo-isocitrate 63 µM, glyoxylate 130 µM, succinate 590 µM; evidence: experimental, PMID 15470117. Note: The kinetic parameters from [PMID 3281659] were determined at pH 7.3. Mn2+ can serve as an alternative cofactor for Mg2+ [PMID 3291954]. Phosphoenolpyruvate inhibited uncompetitively with respect to isocitrate, which may be physiologically relevant [PMID 17142397].
3. acetyl-CoA + H2O + glyoxylate => H+ + (S)-malate + coenzyme A (EC 2.3.3.9)
   enzyme: malate synthase A, encoded by aceB (b4014); cofactors: Mg2+; inhibited by pyruvate (competitive), oxalate (competitive); Km acetyl-CoA 22 µM, glyoxylate 55 µM; evidence: experimental, PMID 18714089, 2826399
   enzyme: malate synthase G, encoded by glcB (b2976); cofactors: Mg2+; inhibited by oxalate (competitive), glycolate (competitive), pyruvate; Km glyoxylate 21 µM, acetyl-CoA 9 µM; kcat glyoxylate 48.1 /s; evidence: experimental, PMID 4591144, 7925370, 12930982. Note: The Kd for glyoxylate is 600 µM [PMID 12662935].
4. (S)-malate + NAD+ <=> H+ + oxaloacetate + NADH (EC 1.1.1.37)
   enzyme: malate dehydrogenase, encoded by mdh (b3236); Km (S)-malate 2600 µM, NAD+ 260 µM, NADH 61 µM, oxaloacetate 40 µM, oxaloacetate 49 µM, oxaloacetate 56 µM; kcat oxaloacetate 931 /s; evidence: experimental, PMID 2993232, 7647229
5. oxaloacetate + acetyl-CoA + H2O => H+ + citrate + coenzyme A (EC 2.3.3.3, 2.3.3.16, 2.3.3.1)
   enzyme: citrate synthase, encoded by gltA (b0720); activated by K+, ADP-D-ribose, acetyl-CoA (allosteric); inhibited by 2-oxoglutarate (allosteric), propanoyl-CoA, carboxymethyl-CoA, adenosine 3'-monophosphate (competitive), palmitoyl-CoA, NADH (allosteric), oxaloacetate (allosteric), 2-oxoglutarate (competitive), NAD+ (allosteric), ATP (competitive); Km acetyl-CoA 120 µM, oxaloacetate 26 µM, oxaloacetate 21 µM, acetyl-CoA 110 µM; kcat oxaloacetate 81 /s; evidence: experimental, PMID 3889909, 4382043, 16742424, 4291928, 11947025, 4359019, 1091285, 2277, 6339275, 6355385, 222408, 3276685, 3137924. Note: Purification of the enzyme from an unidentified E. coli strain [PMID 4900996] or E. coli B [PMID 4861588, 4867623, 4323232] has been reported.  Inhibition by NADH is pH-dependent [PMID 16742424, 4291928]; inhibition by NADH can be overcome by AMP [PMID 4291928] or K+ [PMID 222408]. Inhibition by NADH is competitive with the substrate acetyl-CoA [PMID 4359019].  Inhibition by 3'-AMP is competitive with acetyl-CoA [PMID 2277].
6. citrate <=> cis-aconitate + H2O (EC 4.2.1.3)
   enzyme: citrate hydro-lyase, encoded by acnB (b0118); cofactors: [4Fe-4S] iron-sulfur cluster; Km cis-aconitate 16 µM, citrate 11000 µM; evidence: experimental, PMID 10585860, 19116142, 8932712. Note: The enzyme shows weak positive cooperativity for isomerization of citrate, with a Hill coefficient of 1.229 [PMID 19116142].
   enzyme: citrate hydro-lyase (cis-aconitate-forming), encoded by acnA (b1276); cofactors: [4Fe-4S] iron-sulfur cluster; Km cis-aconitate 58 µM, citrate 1160 µM; evidence: experimental, PMID 7588761, 10585860, 19116142
7. D-threo-isocitrate + NADP+ <=> NADPH + 2-oxoglutarate + CO2 (EC 1.1.1.42)
   enzyme: isocitrate dehydrogenase, encoded by icd (b1136); cofactors: Mn2+; inhibited by phenylglyoxal, phosphoenolpyruvate (allosteric), oxaloacetate (competitive), glyoxylate (competitive), 3-oxalomalate (competitive); evidence: experimental, PMID 6329757
   follows step 1
8. 2-oxoglutarate + coenzyme A + NAD+ => succinyl-CoA + CO2 + NADH (EC 1.2.1.105)
   enzyme: 2-oxoglutarate dehydrogenase, encoded by lpd (b0116) + sucB (b0727) + sucA (b0726); cofactors: (R)-lipoate, thiamine diphosphate, FAD, Mg2+; evidence: experimental, PMID 4588679. Note: The [PMID 6380583] data are for E. coli B.
9. succinyl-CoA + ADP + phosphate <=> succinate + coenzyme A + ATP (EC 6.2.1.5)
   enzyme: succinyl-CoA synthetase, encoded by sucC (b0728) + sucD (b0729); cofactors: Mg2+; activated by ADP; Km ATP 14.5 µM, ATP 70 µM, coenzyme A 4000 µM, succinate 250 µM, (R)-malate 3635 µM, (S)-malate 2558 µM, itaconate 475 µM, succinate 141 µM, coenzyme A 58 µM, ATP 55 µM, GTP 394 µM; kcat succinate 44.73 /s, (R)-malate 1.2 /s, (S)-malate 1.8 /s, itaconate 1.5 /s, succinate 14.3 /s, ATP 19.6 /s, GTP 24.5167 /s; evidence: experimental, PMID 1939128, 8631677, 9344470, 9917403, 10353839, 24141127. Note: Initial studies of the enzyme were done in unidentified strains [PMID 5332854, 5340297] and E. coli (Crookes strain), e.g. [PMID 4863737, 4885687, 1095571, 4878702, 4565676, 1104606, 4240087, 788782, 321448, 353044, 387761, 6997289, 6803832, 6756468, 6354251, 6352264, 6362660, 6358215, 6365903, 6378911, 6995430, 3311148, 3276684, 189692].  Low concentrations of ADP stimulate the rate of phosphoenzyme formation [PMID 8631677, 9344470]. An unidentified effector protein inhibits the enzyme; the inhibition is relieved by GDP [PMID 9344470].  The enzyme can utilize some alternative substrates with low efficiency [PMID 24141127].
10. an ubiquinone + succinate [in] => an ubiquinol + fumarate [in] (EC 1.3.5.1; location: inner membrane (sensu Gram-negative Bacteria))
   enzyme: succinate:quinone oxidoreductase, encoded by sdhA (b0723) + sdhB (b0724) + sdhC (b0721) + sdhD (b0722); cofactors: heme b, [2Fe-2S] iron-sulfur cluster, [3Fe-4S] iron-sulfur cluster, [4Fe-4S] iron-sulfur cluster, FAD; inhibited by menaquinone-1 (competitive), malonate (competitive), a 2-alkyl-dinitrophenol derivative (competitive), carboxin, pentachlorophenol (competitive); evidence: experimental, PMID 6799760, 2644269, 14109218
11. fumarate + H2O <=> (S)-malate (EC 4.2.1.2)
   enzyme: fumarase, encoded by fumE (b2929), fumD (b1675); evidence: experimental, PMID 27941785
   enzyme: fumarase C, encoded by fumC (b1611); inhibited by tungstate (competitive), citrate (competitive); Km fumarate 207 µM, (S)-malate 857 µM, (S)-malate 570 µM, fumarate 150 µM, fumarate 390 µM, (S)-malate 2940 µM; kcat (S)-malate 595.2 /s, (S)-malate 200 /s, fumarate 280 /s, fumarate 1149 /s; evidence: experimental, PMID 3282546, 8496960, 8909293, 14990798, 31514245, 12021453. Note: Purification to homogeneity of fumarase C was first reported from E. coli W [PMID 3291870, 1917897].
   enzyme: fumarase B, encoded by fumB (b4122); inhibited by superoxide; Km (S)-malate 300 µM, fumarate 320 µM; evidence: experimental, PMID 3282546, 8226748, 11849539, 23405168. Note: Purification of fumarase B from E. coli W has been described [PMID 3291870].  The midpoint potential of FumB at pH 8 is -283 mV [PMID 23405168].
   enzyme: fumarase A, encoded by fumA (b1612); cofactors: [4Fe-4S] iron-sulfur cluster; inhibited by Ag+, 2-hydroxy-3-nitropropionate, superoxide, Cd2+, Zn2+, Hg2+; Km fumarate 600 µM, (S)-malate 700 µM; kcat (S)-malate 3100 /s; evidence: experimental, PMID 3282546, 1329945, 8422384, 8226748, 8203917, 23405168. Note: Purification to homogeneity of fumarase A was first reported from E. coli W [PMID 1917897, 3291870].  Inhibition of fumarase A activity by Ag+, Hg2+, Cd2+, and Zn2+ is due to damage to the 4Fe-4S cluster [PMID 22344668].  The midpoint potential of FumA at pH 8 is -300 mV [PMID 23405168].
12. an electron-transfer-related quinone + (S)-malate [in] <=> an electron-transfer-related quinol + oxaloacetate [in] (EC 1.1.5.4; location: inner membrane (sensu Gram-negative Bacteria))
   enzyme: malate:quinone oxidoreductase, encoded by mqo (b2210); cofactors: FAD; activated by asolectin, an L-1-phosphatidyl-glycerol, a cardiolipin, an L-1-phosphatidylglycerol-phosphate; inhibited by NAD+ (competitive), ADP (competitive), ATP (competitive), AMP (competitive); evidence: experimental, PMID 11092847, 368072. Note: Highest enzyme activity was detected with ubiquinone 1 as the electron acceptor [PMID 11092847]. Experiments determining activation and inhibition of the enzyme were conducted using ferricyanide as the artificial electron acceptor [PMID 368072].

Genes (24): acnB, acnA, aceA, aceB, glcB, mdh, gltA, icd, lpd, sucB, sucA, sucC, sucD, sdhA, sdhB, sdhC, sdhD, fumE, fumC, fumB, fumD, fumA, mqo, maeA

This is the pathway superpathway of glyoxylate bypass and TCA

Identifier: TCA-GLYOX-BYPASS
Part of: superpathway of glycolysis, pyruvate dehydrogenase, TCA, and glyoxylate bypass
Sub-pathways: TCA cycle I (prokaryotic); glyoxylate cycle
